Cellotriose (cpd03721) in ModelSEED biochemistry

formula C18H32O16, charge 0, mass 504.0; SMILES OC[C@H]1O[C@@H](O[C@H]2[C@H](O)[C@@H](O)[C@H](O[C@H]3[C@H](O)[C@@H](O)C(O)O[C@@H]3CO)O[C@@H]2CO)[C@H](O)[C@@H](O)[C@@H]1O; InChIKey FYGDTMLNYKFZSV-ZWSAEMDYSA-N

Synonyms: 2-[4,5-dihydroxy-2-(hydroxymethyl)-6-[4,5,6-trihydroxy-2-(hydroxymethyl)tetrahydropyran-3-yl]oxy-tetrahydropyran-3-yl]oxy-6-(hydroxymethyl)tetrahydropyran-3,4,5-triol; Cellosaccharide; D-cellotriose; WURCS=2.0/2,3,2/[a2122h-1x_1-5][a2122h-1b_1-5]/1-2-2/a4-b1_b4-c1; beta-D-Glcp-(1->4)-beta-D-Glcp-(1->4)-D-Glc; beta-D-glucopyranosyl-(1->4)-beta-D-glucopyranosyl-(1->4)-D-glucopyranose; beta-D-glucopyranosyl-(1->4)-beta-D-glucopyranosyl-(1->4)-D-glucose

KEGG C06219, G00318; MetaCyc CELLOTRIOSE; ChEBI 3528

Formed in:
- H2O + Cellotetraose <=> D-Glucose + Cellotriose (rxn02695, EC 3.2.1.74)
- H2O + Cellotetraose <=> beta-D-Glucose + Cellotriose (rxn15425, EC 3.2.1.74)
- H2O + Cellotetraose <=> Cellotriose + alpha-D-Glucose (rxn15426, EC 3.2.1.74)
- H2O [inside] + ATP [inside] + Cellotriose [outside] => ADP [inside] + Phosphate [inside] + H+ [inside] + Cellotriose [inside] (rxn18485, EC 3.6.3.18)
- H2O [inside] + ATP [inside] + Cellotriose [inside] => ADP [inside] + Phosphate [inside] + H+ [inside] + Cellotriose [outside] (rxn18692, EC 3.6.3.42)
- Cellotriose [outside] <=> Cellotriose [inside] (rxn29378)
- H+ [outside] + Cellotriose [outside] <=> H+ [inside] + Cellotriose [inside] (rxn29550)
Consumed in:
- H2O + Cellotriose => D-Glucose + CELB (rxn01051, EC 3.2.1.74)
- H2O + Cellotriose <=> alpha-Cellobiose + alpha-D-Glucose (rxn15202, EC 3.2.1.74)
- H2O + Cellotriose <=> beta-D-Glucose + beta-Cellobiose (rxn15203, EC 3.2.1.74)
- H2O + Cellotriose => CELB + beta-D-Glucose (rxn15586, EC 3.2.1.74)
- H2O + Cellotriose => CELB + alpha-D-Glucose (rxn15587, EC 3.2.1.74)
- O2 + Cellotriose => H2O2 + D-cellotriono-1,5-lactone (rxn54702)